Pathway figure: Therapeutic targets for SCA1
Paper: Moving Towards Therapy in SCA1: Insights from Molecular Mechanisms, Identification of Novel Targets, and Planning for Human Trials. Sharan R. Srinivasan, et al. Neurotherapeutics. 2019 Oct;16(4):999-1008. PMC6985354, F1

Caption: Therapeutic targets for SCA1. Although polyQ expansion of ATXN1 underlies the pathophysiology of SCA1, there are many pathways that are disrupted, contributing to debilitating symptoms as well as disease progression. Several of these pathways present viable targets for disease modification and symptom improvement. ATXN1 translocates to the nucleus to influence gene transcription. Transcriptional targets that are particularly relevant to disease include potassium channels and vascular endothelial growth factor A (VEGF). Mutant ATXN1 can be targeted directly, or through targeting the kinases in the RAS-MAPK-MSK1 pathway, which enhance the stability of ATXN1 through its phosphorylation. Other targets relevant to disease biology are the metabotropic glutamate receptor (mGluR1) and proteostasis
